ACYL-SN-GLYCEROL-3P (cpd22235) in ModelSEED biochemistry

formula C4H6O7PR, charge -2; SMILES *C(=O)OC[C@@H](O)COP(=O)([O-])[O-]

Synonyms: a 1-acyl-sn-glycerol 3-phosphate; a 2-lysophosphatidate; an acyl-sn-glycerol-3 phosphate; an acyl-sn-glycerol-3P

MetaCyc ACYL-SN-GLYCEROL-3P

Formed in:
- ATP + CPD-504 <=> ADP + H+ + ACYL-SN-GLYCEROL-3P (rxn19065, EC 2.7.1.94)
- Glycerol-3-phosphate + Acyl-[acyl-carrier protein] <=> ACP + ACYL-SN-GLYCEROL-3P (rxn20934, EC 2.3.1.15)
- Glycerol-3-phosphate + Fatty-Acyl-CoA <=> CoA + ACYL-SN-GLYCEROL-3P (rxn23669, EC 2.3.1.15)
- Glycerol-3-phosphate + Acyl-Phosphates <=> Phosphate + ACYL-SN-GLYCEROL-3P (rxn25684, EC 2.3.1.-)
- H2O + an N-arachidonoyl-2-lysophosphatidylethanolamine <=> H+ + Anandamide + ACYL-SN-GLYCEROL-3P (rxn59706)
Consumed in:
- Acyl-[acyl-carrier protein] + ACYL-SN-GLYCEROL-3P <=> ACP + L-PHOSPHATIDATE (rxn16846, EC 2.3.1.51)
- ACYL-SN-GLYCEROL-3P + Fatty-Acyl-CoA <=> CoA + L-PHOSPHATIDATE (rxn23713, EC 2.3.1.51)
- Palmitoyl-CoA + ACYL-SN-GLYCEROL-3P <=> CoA + 2-Palmitoyl-L-Phosphatidate (rxn41238)
- ACYL-COA + ACYL-SN-GLYCEROL-3P <=> CoA + L-PHOSPHATIDATE (rxn41772)
- H2O + ACYL-SN-GLYCEROL-3P <=> Phosphate + 1-Acyl-sn-glycerols (rxn44668)
- Arachidonyl-CoA + ACYL-SN-GLYCEROL-3P <=> CoA + a 1-acyl-2-(5Z,8Z,11Z,14Z)-eicosatetraenoyl-sn-glycero-3-phosphate (rxn59713)